RPS7 (Homo sapiens): relations recorded in Comparative Toxicogenomics Database
This database curates links between chemicals and genes. Its gene-to-gene pairs are inferred by rule, often only because both genes are linked to the same chemical, so the cited papers may not show a direct effect.

RPS7 has its expression controlled by FGF2 [PMID 37664457].
RPS7 has its state changed by AQP7 [PMID 11972053, 32406909]; AQP9 [PMID 11972053, 19341753, 32406909]; AS3MT [PMID 28537708, 32406909]; CTSL [PMID 23968587, 32406909]; GSTO1 [PMID 16930657, 32406909]; PNP [PMID 12928150, 19248796, 32406909]; SLCO1B1 [PMID 16479312, 32406909].
RPS7 is affected by 17beta-estradiol [PMID 23019147]; 4,4'-sulfonyldiphenol [PMID 25912373, 34186270]; Bisphenol B [PMID 34186270]; Copper [PMID 24690739]; FR900359 [PMID 37730182]; Selenium [PMID 19244175]; Vitamin E [PMID 19244175]; acrolein [PMID 32699268]; alpha-pinene [PMID 32699268]; antimycin A [PMID 33512557]; aristolochic acid A [PMID 33212167]; arsenite(3-) [PMID 32406909]; azoxystrobin [PMID 33512557]; beryllium sulfate [PMID 16314022]; bisphenol A [PMID 29275510, 32145629, 37567409]; bisphenol F [PMID 34186270]; cannabidiol [PMID 30096889]; chloropicrin [PMID 26352163, 28476498]; copper(II) oxide [PMID 25470785]; deguelin [PMID 33512557]; dicrotophos [PMID 28302478]; disodium selenite [PMID 18175754]; disulfiram [PMID 24690739]; fenbuconazole [PMID 15942997]; fenpyroximate [PMID 33512557].
RPS7 is affected by fulvestrant [PMID 31601247]; ivermectin [PMID 32959892]; lead(0) [PMID 28903495]; ozone [PMID 32699268]; picoxystrobin [PMID 33512557]; pyrimidifen [PMID 33512557]; ribonucleotide; rotenone [PMID 33512557]; sodium arsenite [PMID 30528433]; sunitinib [PMID 31533062]; valproic acid [PMID 29154799]; volatile organic compound [PMID 32699268].
RPS7 is in a complex with G3BP1.